Ethoprophos: biotransformation pathway (enviPath, EAWAG-SOIL)

The route of degradation was studied under aerobic and anaerobic conditions using ethyl- or propyl-labelled ethoprophos. Ethoprophos was degraded in soil to the O-ethyl-S-propylphosphorothioic acid (AE 0592496) with final degradation products CO2 and unextracted residues. In one loamy sand soil the maximum level of the main metabolite O-ethyl-O-methyl- S-propylphosphorothioic acid (AE 0592496) was 7.90 % AR at 112 days declining to 2.8%AR at study end (168 days). In other soils concentrations of this metabolite were < 1% AR) at all times. Other metabolites occurred in amounts significantly below 10 % AR.